Organism: Homo sapiens

Subunits
Double-stranded RNA-specific adenosine deaminase (ADAR, UniProt P55265), EC 3.5.4.37. Catalyzes the hydrolytic deamination of adenosine to inosine in double-stranded RNA (dsRNA) referred to as A-to-I RNA editing. This may affect gene expression and function in a number of ways that include mRNA translation by changing codons and hence the amino acid sequence of proteins; pre-mRNA splicing by altering splice site recognition sequences; RNA stability by changing sequences involved in nuclease recognition; genetic stability in the case of RNA virus genomes by changing sequences during viral RNA replication; and RNA structure-dependent activities such as microRNA production or targeting or protein-RNA interactions. Can edit both viral and cellular RNAs and can edit RNAs at multiple sites (hyper-editing) or at specific sites (site-specific editing). Its cellular RNA substrates include: bladder cancer-associated protein (BLCAP), neurotransmitter receptors for glutamate (GRIA2) and serotonin (HTR2C) and GABA receptor (GABRA3). Site-specific RNA editing of transcripts encoding these proteins results in amino acid substitutions which consequently alters their functional activities. Exhibits low-level editing at the GRIA2 Q/R site, but edits efficiently at the R/G site and HOTSPOT1. Its viral RNA substrates include: hepatitis C virus (HCV), vesicular stomatitis virus (VSV), measles virus (MV), hepatitis delta virus (HDV), and human immunodeficiency virus type 1 (HIV-1). Exhibits either a proviral (HDV, MV, VSV and HIV-1) or an antiviral effect (HCV) and this can be editing-dependent (HDV and HCV), editing-independent (VSV and MV) or both (HIV-1). Impairs HCV replication via RNA editing at multiple sites. Enhances the replication of MV, VSV and HIV-1 through an editing-independent mechanism via suppression of EIF2AK2/PKR activation and function. Stimulates both the release and infectivity of HIV-1 viral particles by an editing-dependent mechanism where it associates with viral RNAs and edits adenosines in the 5'UTR and the Rev and Tat coding sequence. Can enhance viral replication of HDV via A-to-I editing at a site designated as amber/W, thereby changing an UAG amber stop codon to an UIG tryptophan (W) codon that permits synthesis of the large delta antigen (L-HDAg) which has a key role in the assembly of viral particles. However, high levels of ADAR1 inhibit HDV replication.
Cyclin-dependent kinase 2 (CDK2, UniProt P24941), EC 2.7.11.22. Serine/threonine-protein kinase involved in the control of the cell cycle; essential for meiosis, but dispensable for mitosis. Phosphorylates CTNNB1, USP37, p53/TP53, NPM1, CDK7, RB1, BRCA2, MYC, NPAT, EZH2. Triggers duplication of centrosomes and DNA. Acts at the G1-S transition to promote the E2F transcriptional program and the initiation of DNA synthesis, and modulates G2 progression; controls the timing of entry into mitosis/meiosis by controlling the subsequent activation of cyclin B/CDK1 by phosphorylation, and coordinates the activation of cyclin B/CDK1 at the centrosome and in the nucleus. Crucial role in orchestrating a fine balance between cellular proliferation, cell death, and DNA repair in human embryonic stem cells (hESCs). Activity of CDK2 is maximal during S phase and G2; activated by interaction with cyclin E during the early stages of DNA synthesis to permit G1-S transition, and subsequently activated by cyclin A2 (cyclin A1 in germ cells) during the late stages of DNA replication to drive the transition from S phase to mitosis, the G2 phase. EZH2 phosphorylation promotes H3K27me3 maintenance and epigenetic gene silencing. Phosphorylates CABLES1 (By similarity). Cyclin E/CDK2 prevents oxidative stress-mediated Ras-induced senescence by phosphorylating MYC. Involved in G1-S phase DNA damage checkpoint that prevents cells with damaged DNA from initiating mitosis; regulates homologous recombination-dependent repair by phosphorylating BRCA2, this phosphorylation is low in S phase when recombination is active, but increases as cells progress towards mitosis. In response to DNA damage, double-strand break repair by homologous recombination a reduction of CDK2-mediated BRCA2 phosphorylation. Phosphorylation of RB1 disturbs its interaction with E2F1. NPM1 phosphorylation by cyclin E/CDK2 promotes its dissociates from unduplicated centrosomes, thus initiating centrosome duplication. Cyclin E/CDK2-mediated phosphorylation of NPAT at G1-S transition and until prophase stimulates the NPAT-mediated activation of histone gene transcription during S phase. Required for vitamin D-mediated growth inhibition by being itself inactivated. Involved in the nitric oxide- (NO) mediated signaling in a nitrosylation/activation-dependent manner. USP37 is activated by phosphorylation and thus triggers G1-S transition. CTNNB1 phosphorylation regulates insulin internalization. Phosphorylates FOXP3 and negatively regulates its transcriptional activity and protein stability (By similarity). Phosphorylates CDK2AP2 (PubMed:12944431).

Enzyme or complex: ADAR1-CDK2 complex